4'-phospho-dehydrooxetanocin synthase
Rhea reaction RHEA:81407

Enzyme classification: EC 5.3.99.13, 4'-phospho-dehydrooxetanocin synthase
Equation: dAMP + S-adenosyl-L-methionine = 4'-phospho-dehydrooxetanocin + 5'-deoxyadenosine + L-methionine + H(+)
Participants:
- dAMP [2'-deoxyadenosine 5'-monophosphate(2−)]: CHEBI:58245; formula C10H12N5O6P, charge -2; SMILES Nc1ncnc2c1ncn2[C@H]1C[C@H](O)[C@@H](COP(=O)([O-])[O-])O1
- S-adenosyl-L-methionine [S-adenosyl-L-methionine zwitterion]: CHEBI:59789; formula C15H23N6O5S, charge 1; SMILES C[S+](CC[C@H]([NH3+])C(=O)[O-])C[C@H]1O[C@@H](n2cnc3c(N)ncnc32)[C@H](O)[C@@H]1O
- 4'-phospho-dehydrooxetanocin [4'-phospho-dehydrooxetanocin(2−)]: CHEBI:231877; formula C10H10N5O6P, charge -2; SMILES Nc1ncnc2c1ncn2[C@@H]1O[C@H](COP(=O)([O-])[O-])[C@H]1C=O
- 5'-deoxyadenosine: CHEBI:17319; formula C10H13N5O3, charge 0; SMILES C[C@H]1O[C@@H](n2cnc3c(N)ncnc32)[C@H](O)[C@@H]1O
- L-methionine [L-methionine zwitterion]: CHEBI:57844; formula C5H11NO2S, charge 0; SMILES CSCC[C@H]([NH3+])C(=O)[O-]
- H(+) [hydron]: CHEBI:15378; formula H, charge 1; SMILES [H+]
Reaction SMILES (left to right): NC1=NC=NC2=C1N=CN2[C@H]1C[C@H](O)[C@@H](COP(=O)([O-])[O-])O1.C[S+](CC[C@H]([NH3+])C(=O)[O-])C[C@H]1O[C@@H](N2C=NC3=C2N=CN=C3N)[C@H](O)[C@@H]1O>>[H][C@]1(COP(=O)([O-])[O-])O[C@@]([H])(N2C=NC3=C(N)N=CN=C32)[C@@H]1C=O.C[C@H]1O[C@@H](N2C=NC3=C(N)N=CN=C32)[C@H](O)[C@@H]1O.CSCC[C@H]([NH3+])C(=O)[O-].[H+]
Status: approved, chemically balanced.
Cross-references: MetaCyc RXN-24390; KEGG R13375
Comment: Multi-step reaction: RHEA:81411 + RHEA:81415

Enzymes curated in Swiss-Prot (1 proteins, 1 organisms):
- Priestia megaterium (Bacillus megaterium): oxsB, 4'-phospho-dehydrooxetanocin synthase (O24770; physiological direction left-to-right; experimental; PMID:28346939, PMID:33560833)

Literature: PMID:36719327
